# gga-miR-19a-3p

Organism: Gallus gallus
Source: miRTarBase
Content: experimentally tested microRNA to target interactions; genes are those of the organism named

Repressed targets with strong evidence (1):
- ZMYND11 (zinc finger MYND-type containing 11): , Luciferase reporter assay, qRT-PCR, Western blot; PMID 27683641
